Organism: Rattus norvegicus
Source: CORUM 5.0

Subunits:
- Eloa
- Elob
- Eloc

Complex: Elongin (SIII) complex